RHEA:50924: (5Z,8Z,11Z,14Z)-eicosatetraenoate + 2 O2 = (8S,15S)-dihydroperoxy-(5Z,9E,11Z,13E)-eicosatetraenoate

Left side:
- (5Z,8Z,11Z,14Z)-eicosatetraenoate [arachidonate]: CHEBI:32395; formula C20H31O2, charge -1; SMILES CCCCC/C=C\C/C=C\C/C=C\C/C=C\CCCC(=O)[O-]
- 2 x O2 [dioxygen]: CHEBI:15379; formula O2, charge 0; SMILES O=O
Right side:
- (8S,15S)-dihydroperoxy-(5Z,9E,11Z,13E)-eicosatetraenoate [8(S),15(S)-DiHPETE(1−)]: CHEBI:133899; formula C20H31O6, charge -1; SMILES CCCCC[C@@H](/C=C/C=C\C=C\[C@H](C/C=C\CCCC(=O)[O-])OO)OO
Reaction SMILES (left to right): CCCCC/C=C\C/C=C\C/C=C\C/C=C\CCCC(=O)[O-].O=O.O=O>>CCCCC[C@@H](/C=C/C=C\C=C\[C@H](C/C=C\CCCC(=O)[O-])OO)OO
Status: approved, chemically balanced.

Enzymes curated in Swiss-Prot (7 proteins, 7 organisms):
- Homo sapiens (Human): ALOX15, Polyunsaturated fatty acid lipoxygenase ALOX15 (P16050; physiological direction left-to-right; experimental; PMID:8334154)
- Bos taurus (Bovine): ALOX15, Polyunsaturated fatty acid lipoxygenase ALOX15 (P27479; physiological direction left-to-right; by similarity)
- Mus musculus (Mouse): Alox15, Polyunsaturated fatty acid lipoxygenase ALOX15 (P39654; physiological direction left-to-right; by similarity)
- Oryctolagus cuniculus (Rabbit): ALOX15, Polyunsaturated fatty acid lipoxygenase ALOX15 (P12530; physiological direction left-to-right; by similarity)
- Pongo abelii (Sumatran orangutan) (Pongo pygmaeus abelii): ALOX15, Polyunsaturated fatty acid lipoxygenase ALOX15 (Q5RBE8; physiological direction left-to-right; by similarity)
- Rattus norvegicus (Rat): Alox15, Polyunsaturated fatty acid lipoxygenase ALOX15 (Q02759; physiological direction left-to-right; by similarity)
- Sus scrofa (Pig): ALOX15, Polyunsaturated fatty acid lipoxygenase ALOX15 (P16469; physiological direction left-to-right; by similarity)

Literature: PMID:8334154
